Pathway: L-kynurenine degradation
Organism: Xanthomonas campestris pv. campestris (strain B100)

Class: Amino-acid degradation

Sub-pathway: L-alanine and anthranilate from L-kynurenine
Step 1 of 1: Kynureninase, gene kynU (xcc-b100_2707), UniProt B0RUZ9, EC 3.7.1.3
  L-kynurenine + H2O = anthranilate + L-alanine + H(+) [RHEA:16813]
  3-hydroxy-L-kynurenine + H2O = 3-hydroxyanthranilate + L-alanine + H(+) [RHEA:25143]
  Cofactors: pyridoxal 5'-phosphate
  Function: Catalyzes the cleavage of L-kynurenine (L-Kyn) and L-3-hydroxykynurenine (L-3OHKyn) into anthranilic acid (AA) and 3-hydroxyanthranilic acid (3-OHAA), respectively.
  Evidence for the pathway: by sequence model
